Relations of Homo sapiens MIR4284 in Comparative Toxicogenomics Database, through Pathway Commons

MIR4284 is affected by chromium(6+) [PMID 35101437]; hydroquinone [PMID 28733890]; isoprene [PMID 31765140]; sodium arsenite [PMID 29207610].